Reaction: H2O + 1-Stearoylglycerol 3-phosphate <-> Phosphate + 1-Stearoyl-sn-glycerol (SABIO-RK)

Homo sapiens: lipid-phosphate phosphatase (EC 3.1.3.76), EPHX2 (P34913). Source: Lysophosphatidic acids are new substrates for the phosphatase domain of soluble epoxide hydrolase (PMID 22217705).
  1-Stearoylglycerol 3-phosphate + H2O => 1-Stearoyl-sn-glycerol + Phosphate; cofactor Mg2+; rate law Michaelis-Menten; recombinant; pH 7, 37 °C; concentration(Mg2+) 0.001 M, Vmax 3.225e-06 ± 3.367e-07 mol s^-1 g^-1, concentration(1-Stearoylglycerol 3-phosphate) 1e-06 to 2e-05 M, Vmax/Km(1-Stearoylglycerol 3-phosphate) 0.5033 l g^-1 s^-1, Km(1-Stearoylglycerol 3-phosphate) 6.4e-06 ± 1.8e-06 M
  1-Stearoylglycerol 3-phosphate + H2O => 1-Stearoyl-sn-glycerol + Phosphate; cofactor Mg2+; rate law Michaelis-Menten; recombinant; pH 7, 37 °C; Vmax 3.818e-06 ± 3.767e-07 mol s^-1 g^-1, concentration(1-Stearoylglycerol 3-phosphate) 1e-06 to 2e-05 M, Km(1-Stearoylglycerol 3-phosphate) 6.8e-06 ± 1.6e-06 M, concentration(Mg2+) 0.001 M, concentration(unknown compound) 0.006 mg/ml
Homo sapiens: lipid-phosphate phosphatase (EC 3.1.3.76), EPHX2 (P34913). Source: Role of soluble epoxide hydrolase phosphatase activity in the metabolism of lysophosphatidic acids (PMID 22387545).
  H2O + 1-Stearoylglycerol 3-phosphate => 1-Stearoyl-sn-glycerol + Phosphate; cofactor Mg2+; rate law Michaelis-Menten; recombinant; pH 7, 30 °C; kcat 0.125 ± 0.018 s^-1, concentration(Mg2+) 0.001 M, kcat/Km(1-Stearoylglycerol 3-phosphate) 3.3e+04 ± 7000 M^-1 s^-1, concentration(1-Stearoylglycerol 3-phosphate) 1e-06 to 5e-05 M, concentration(unknown compound) 4e-08 M, Km(1-Stearoylglycerol 3-phosphate) 4.2e-06 ± 1.2e-06 M